Biosynthesis of fragin in Burkholderia cenocepacia H111

Organism: Burkholderia cenocepacia H111 (NCBI taxon 1055524)
Biosynthetic class: NRPS, Type I
Locus: HG938371.2, positions 225532-231800
Annotation: completeness unknown, quality questionable, entry retired (Duplicate of BGC0001599).

Compounds
fragin: C13H27N3O3, 273.2052 Da; SMILES CCCCCCCC(=O)NCC(C(C)C)/[N+](=N/O)/[O-]; database ids pubchem:135502789

Genes, in cluster order
I35_4191 (CDN62027.1; 260 aa, + strand): PROBABLE REMNANT OF A TRANSPOSASE GENE PROTEIN
I35_4192 (CDN62028.1; 129 aa, + strand): hypothetical protein
I35_4193 (CDN62029.1; 308 aa, + strand): hypothetical protein
I35_4194 (CDN62030.1; 1188 aa, + strand): Peptide synthetase. predicted role: biosynthetic; domain order AMP-binding - PCP - TD
I35_4195 (CDN62031.1; 162 aa, + strand): hypothetical protein. domain order Polyketide_cyc2

Assembly line
Module Unk01 on I35_4194 (NRPS type1): adenylation selecting valine [Structure-based inference [PMID 29602945]]

References: PMID 29602945

See also: BGC0001599